Targeting non-coding RNAs in unstable atherosclerotic plaques: Mechanism, regulation, possibilities, and limitations
Targeting non-coding RNAs in unstable atherosclerotic plaques: Mechanism, regulation, possibilities, and limitations. Xiaoxin Li, et al. Int J Biol Sci. 2021;17(13):3413-3427. PMC8416736, F2

Regulatory mechanism of endothelial cells in unstable plaques. Inhibition of endothelial cell apoptosis induced by ox-LDL was mainly through WNT/JNK pathway after Dickkopf1 (DKK1) silencing. The combination of vascular endothelial growth factor receptor 2 (VEGFR2) and its ligand metalloprotease 10 (ADAM10) induces the phosphorylation of ERK1/2 through PLCγ/PI3K signal transduction and promotes the migration of ECs. Oxidative stress and hypoxia induce transforming growth factor-β (TGF-β) to stimulate the phosphorylation of SNAI2 and SMAD3, resulting in endothelial to mesenchymal transition (EndMT). P2Y2 receptor (P2Y2R) deletion can promote the expression of vascular adhesion molecule-1 (VCAM-1) and endothelial nitric oxide synthase (eNOS) in ECs, thus promote the activity of nitric oxide (NO) and matrix metalloproteinase-2 (MMP-2), then increase endothelial inflammation. Oleic acid suppresses cell apoptosis by inhibiting Toll-like receptor-activated JNK/NF-κB/IκBα pathway and the expression of TNF-α, MCP-1 and ICAM-1.

Candidate Homo sapiens genes, from OCR of the figure and alias matching: IL1B, ADAM10, VCAM1, ICAM1
